Pathway figure: Translational termination of deadenylated transcripts promotes an NMD-like response
Paper: mRNA 3′ Tagging Is Induced by Nonsense-Mediated Decay and Promotes Ribosome Dissociation. Igor Y. Morozov, et al. Mol Cell Biol. 2012 Jul;32(13):2585-2595. PMC3434495, F7

Caption: Translational termination of deadenylated transcripts promotes an NMD-like response. Translational termination of poly(A) transcripts is known to involve recruitment of eRF1 and the GTPase eRF3 () (A). Critical to efficient ribosome dissociation is the interaction between eRF3 and poly(A) binding protein (PAB1) (oval with “AA”). The association of the 5′-end cap structure (thick gray zero in a circle) with PAB1 facilitates reinitiation of translation () (B). During translation, the poly(A) tail is gradually shortened by deadenylase complexes (, , –, , ); in the case of A. nidulans, this has been shown to involve the CCR4-Not complex (, ). Under these circumstances, with a long poly(A) tail bound by PAB1 and an active deadenylase, CUTA/B-mediated 3′ tagging is inhibited (). After deadenylation has progressed to a critical point of ∼15A nucleotides, poly(A) binding protein dissociates from the tail and the processivity of the deadenylase complex is altered (C). In the absence of PAB1, we propose that the terminating ribosome will recruit Upf1 through its interaction with eRF3, as is known to occur during NMD (E and F), where a premature termination codon (PTC) is encountered sufficiently distant from the poly(A) tail and associated PAB1 (). Under these circumstances, ribosome dissociation is inhibited (, ) and the NMD pathway is triggered. Based on our data, efficient clearance of this termination complex requires 3′ tagging. Consistent with this, pyrimidine tagging generally occurs in transcripts with short poly(A) tails (D) () or in the case of NMD is poly(A) independent (F). The other well-characterized example is for the nonadenylated human histone mRNAs upon S-phase arrest (). In A. nidulans, 3′ tagging of short poly(A) tails is not completely lost in Δupf1 strains, suggesting that other factors are involved in facilitating the process, possibly the loss of PAB1 and/or altered interactions with the deadenylase complex. Generally, 3′ tagging is a precursor to mRNA decapping; one possibility is that a pyrimidine tract enhances affinity for the LSM-PAT1 complex (, ), recruitment of which (D and E) is known to initiate a cascade of events, promoting transcript decapping and degradation as well as the inhibition of translational initiation (). We propose that recruitment of the LSM-PAT1 complex will also facilitate dissociation of the mRNA from the relatively stable termination complex which is formed in the absence of PAB1, facilitating efficient clearance from the polysomes.
